Deoxycholic Acid
Salmo salar, Comparative Toxicogenomics Database, MeSH D003840

Effects on cell and tissue processes:
- [Dichlorodiphenyl Dichloroethylene affects lipid metabolic process] which results in increased abundance of Deoxycholic Acid, in Hepatocytes, Cells, Cultured (PMID 29148584)
